IRAK2 (Homo sapiens): relations recorded in Comparative Toxicogenomics Database
Gene-to-gene relations here were derived automatically, often by joining two papers through a shared chemical. They need not mean that one gene acts on the other.

IRAK2 has its expression controlled by TGFB1 [PMID 30165855]; TNF [PMID 30096344].
IRAK2 has its state changed by AQP7 [PMID 11972053, 32406909]; AQP9 [PMID 11972053, 19341753, 32406909]; AS3MT [PMID 28537708, 32406909]; CTSL [PMID 23968587, 32406909]; GSTO1 [PMID 16930657, 32406909]; PNP [PMID 12928150, 19248796, 32406909]; SLCO1B1 [PMID 16479312, 32406909].
IRAK2 is affected by (-)-demecolcine [PMID 23649840]; 1-naphthyl isothiocyanate [PMID 27344345]; 17beta-estradiol [PMID 20106945, 30165855, 31614463]; 2-palmitoylglycerol [PMID 37199045]; BKM120 [PMID 36139627]; N(alpha)-methyl-L-tryptophan [PMID 31054353]; N-Nitrosopyrrolidine [PMID 32234424]; Resveratrol [PMID 23452621]; S-(1,2-dichlorovinyl)-L-cysteine [PMID 35811015]; Selenium [PMID 21481475]; Silver [PMID 22342292]; T-2 toxin [PMID 34581912]; Vincristine [PMID 23649840]; Zinc deficiency [PMID 18593933]; aflatoxin B1 [PMID 22100608, 27153756]; all-trans-retinoic acid [PMID 33167477]; amiodarone [PMID 19774075]; aripiprazole [PMID 31476115]; aristolochic acid A [PMID 33212167]; arsenite(3-) [PMID 32406909]; benzo[a]pyrene [PMID 21873647, 27901495, 30157460]; benzo[a]pyrene diol epoxide I [PMID 19150397]; beta-naphthoflavone [PMID 32151702, 32858204]; bisphenol A [PMID 25181051, 27685785, 30951980]; bortezomib [PMID 20977926].
IRAK2 is affected by butanal [PMID 26079696]; cadmium atom [PMID 21120746, 21481475]; cadmium selenide [PMID 22342292]; calcitriol [PMID 16002434]; crocidolite asbestos [PMID 18687144, 24160326, 25757056]; curcumin [PMID 23452621]; cyclosporin A [PMID 20106945, 25562108]; diallyl trisulfide [PMID 34995734]; dicrotophos [PMID 28302478]; dioxygen [PMID 23452621]; doxorubicin [PMID 29803840]; ethyl methanesulfonate [PMID 23649840]; fenofibrate [PMID 25572481]; formaldehyde [PMID 23649840]; fullerene [PMID 22342292]; gemcitabine [PMID 17039268]; genistein [PMID 23452621]; gold molecular entity [PMID 30096344]; lead(0) [PMID 28903495]; leflunomide [PMID 28988120]; lipopolysaccharide [PMID 18192897, 25843059, 31059760, 35811015]; malathion [PMID 37047231]; methylisothiazolinone [PMID 31629900]; mifepristone [PMID 17701593]; nickel atom [PMID 23195993].
IRAK2 is affected by niclosamide [PMID 36318118]; o-anisidine [PMID 28089782]; obeticholic acid [PMID 27939613]; ozone [PMID 31476115]; paracetamol [PMID 29067470, 31059760, 33387578]; pentanal [PMID 26079696]; perfluorononanoic acid [PMID 32588087]; perfluorooctanoic acid [PMID 36326898]; progesterone [PMID 17701593]; silver molecular entity [PMID 30096344]; sodium arsenite [PMID 29301061, 34032870, 36209798]; sotorasib [PMID 36139627]; sunitinib [PMID 31533062]; tamibarotene [PMID 17229644]; temozolomide [PMID 31758290]; titanium dioxide [PMID 22342292]; trametinib [PMID 36139627]; troglitazone [PMID 19140230]; urethane [PMID 28818685]; valproic acid [PMID 23179753]; zoledronic acid [PMID 24714768].
IRAK2 is in a complex with G3BP1.